Pathway figure: Anti-oxidative effects of astaxanthin in neurological diseases
Paper: Astaxanthin as a Potential Neuroprotective Agent for Neurological Diseases. Haijian Wu, et al. Mar Drugs. 2015 Sep;13(9):5750-5766. PMC4584352, F1
Automatic matches of the figure's words to Homo sapiens gene names (unchecked): KEAP1, NQO1, SP1
Automatic matches of the figure's words to Mus musculus gene names (unchecked): Keap1, Nq1, 106821731, Spl, Sp1

Caption: The anti-oxidative effects of astaxanthin in neurological diseases. Astaxanthin facilitates the dissociation and nuclear translocation of nuclear erythroid 2-related factor (Nrf2), through activation of the PI3K/Akt and ERK signaling pathways, which contributes to increased expression of Nrf2-regulated enzymes like HO-1, NQO-1, and GST-α1 that resist oxidative stress. In addition, astaxanthin negatively regulates Sp1/NR1 signaling pathway, alleviating the production of intracellular ROS and oxidative stress.
